RHEA:65824: dec-9-enoyl-[ACP] + 2 reduced [2Fe-2S]-[ferredoxin] + O2 + 2 H(+) = dec-9-ynoyl-[ACP] + 2 oxidized [2Fe-2S]-[ferredoxin] + 2 H2O

Left side:
- dec-9-enoyl-[ACP]: GENERIC:16916; reactive part O-(S-dec-9-enoylpantetheine-4-phosphoryl)serine residue (CHEBI:155842)
- O2 [dioxygen]: CHEBI:15379; formula O2, charge 0; SMILES O=O
- 2 x reduced [2Fe-2S]-[ferredoxin]: GENERIC:10001; reactive part [2Fe-2S](1+) (CHEBI:33738)
- 2 x H(+) [hydron]: CHEBI:15378; formula H, charge 1; SMILES [H+]
Right side:
- dec-9-ynoyl-[ACP]: GENERIC:16917; reactive part O-(S-dec-9-ynoylpantetheine-4-phosphoryl)serine residue (CHEBI:155843)
- 2 x oxidized [2Fe-2S]-[ferredoxin]: GENERIC:10000; reactive part [2Fe-2S](2+) (CHEBI:33737)
- 2 x H2O [water]: CHEBI:15377; formula H2O, charge 0; SMILES O
Reaction SMILES (left to right): *N[C@@H](COP(=O)([O-])OCC(C)(C)[C@@H](O)C(=O)NCCC(=O)NCCSC(=O)CCCCCCCC=C)C(*)=O.S1[Fe]S[Fe+]1.S1[Fe]S[Fe+]1.O=O.[H+].[H+]>>*N[C@@H](COP(=O)([O-])OCC(C)(C)[C@@H](O)C(=O)NCCC(=O)NCCSC(=O)CCCCCCCC#C)C(*)=O.S1[Fe+]S[Fe+]1.S1[Fe+]S[Fe+]1.[H]O[H].[H]O[H]
Status: approved, chemically balanced.
Cross-references: MetaCyc RXN-21397
Comment: RHEA:65824 part of RHEA:65808 The electron donor has not been identified explicitly but most likely is ferredoxin in the bacterial cells.

Enzymes curated in Swiss-Prot (1 proteins, 1 organisms):
- Teredinibacter turnerae (strain ATCC 39867 / T7901): ttuB, Decanoyl-[acyl-carrier protein] acetylenase (C5BK13; experimental; PMID:26441143)

Literature: PMID:26441143
